MNXR184371: shikimate O-hydroxycinnamoyltransferase

Reaction: (E)-4-coumaroyl-CoA + L-quinate = CoA
Not balanced or not checked.
Compounds:
- (E)-4-coumaroyl-CoA (MNXM1363816; chebi:85008), C30H38N7O18P3S, charge -4, SMILES CC(C)(COP(=O)([O-])OP(=O)([O-])OC[C@H]1O[C@@H](N2C=NC3=C2N=CN=C3N)[C@H](O)[C@@H]1OP(=O)([O-])[O-])[C@@H](O)C(=O)NCCC(=O)NCCSC(=O)/C=C/C1=CC=C(O)C=C1
- L-quinate (MNXM736788; chebi:29751), C7H11O6, charge -1, SMILES O=C([O-])[C@]1(O)C[C@@H](O)[C@@H](O)[C@H](O)C1
- CoA (MNXM727276; chebi:57287), C21H32N7O16P3S, charge -4, SMILES CC(C)(COP(=O)([O-])OP(=O)([O-])OC[C@H]1O[C@@H](N2C=NC3=C2N=CN=C3N)[C@H](O)[C@@H]1OP(=O)([O-])[O-])[C@@H](O)C(=O)NCCC(=O)NCCS
EC numbers: 2.3.1.133 (shikimate O-hydroxycinnamoyltransferase)

The same reaction in each source database:
- ModelSEED rxn42024: 4-Coumaroyl-CoA + Quinate = CoA
